MNXR203896: reaction in the MetaNetX namespace

Reaction: PMF (MNXM01) [side 1] + 2-hydroxy-atorvastatin-lactone-glucuronide (MNXM744414) [side 1] = PMF (MNXM01) [side 2] + 2-hydroxy-atorvastatin-lactone-glucuronide (MNXM744414) [side 2]
Mass and charge balanced. Transport between compartments.
Compounds:
- PMF (MNXM01; mnx:PMF), H, charge 1, SMILES [H+]
- 2-hydroxy-atorvastatin-lactone-glucuronide (MNXM744414; biggM:2hatvlacgluc), C39H41FN2O11, charge 0, SMILES CC(C)C1=C(C(=O)NC2=CC=CC=C2O)C(C2=CC=CC=C2)=C(C2=CC=C(F)C=C2)N1CCC1CC(OC2OC(C(=O)O)C(O)C(O)C2O)CC(=O)O1

The same reaction in each source database:
- VMH 2HATVLACGLUCt2: h [extracellular] + 2-hydroxy-atorvastatin-lactone-glucuronide [extracellular] => h [cytosol] + 2-hydroxy-atorvastatin-lactone-glucuronide [cytosol]
- VMH 2HATVLACGLUCt2pp: h [periplasm] + 2-hydroxy-atorvastatin-lactone-glucuronide [periplasm] => h [cytosol] + 2-hydroxy-atorvastatin-lactone-glucuronide [cytosol]
